Curated chemical-gene interactions, Comparative Toxicogenomics Database
Organism: Homo sapiens

The compound results in increased expression of protein:
- ANXA5 (PMID 16024610)

The compound affects the localization of protein:
- CYCS (PMID 16024610)

The compound results in decreased activity of protein:
- NOS3 (PMID 12489993)

The compound results in increased cleavage of protein:
- PARP1 (PMID 16024610)

The compound results in increased phosphorylation of protein:
- TP53 (PMID 16024610)

Interactions in context:
- [the compound results in increased abundance of Nitric Oxide] inhibits the reaction [Etoposide results in increased activity of FASLG promoter] (PMID 10811113)
- [the compound results in increased abundance of Nitric Oxide] inhibits the reaction [N-caproylsphingosine results in increased activity of FASLG promoter] (PMID 10811113)
- SOD1 protein inhibits the reaction [[the compound results in increased abundance of Peroxynitrous Acid] which results in increased metabolism of NOS3 protein] (PMID 12489993)
- the compound inhibits the reaction [SOD1 protein results in decreased activity of NOS3 protein] (PMID 12489993)
- SOD1 protein inhibits the reaction [[the compound results in increased abundance of Nitric Oxide] which results in increased abundance of Superoxides] (PMID 12489993)
- 2-(4-morpholinyl)-8-phenyl-4H-1-benzopyran-4-one inhibits the reaction [the compound results in increased phosphorylation of TP53 protein] (PMID 16024610)
- Caffeine inhibits the reaction [the compound results in increased phosphorylation of TP53 protein] (PMID 16024610)
- TP53 protein affects the susceptibility to the compound (PMID 16024610)
- Wortmannin inhibits the reaction [the compound results in increased phosphorylation of TP53 protein] (PMID 16024610)

Effects on cell and tissue processes:
- IL1B protein inhibits the reaction [[the compound results in increased abundance of Nitric Oxide] which results in increased apoptotic DNA fragmentation], in Kidney Glomerulus, Mesangial Cells, Cells, Cultured (PMID 8982730)
- IL1B protein inhibits the reaction [[the compound results in increased abundance of Nitric Oxide] which results in increased apoptotic process], in Kidney Glomerulus, Mesangial Cells, Cells, Cultured (PMID 8982730)

Compound: spermine nitric oxide complex (MeSH C091861)
